Dync1h1 (MGI:MGI:103147)
Organism: Mus musculus
Type: Gene Ontology causal activity model

Annotated activities:
- Dync1h1 has dynein light intermediate chain binding; input Dnali1 [physical interaction: PMID 16496424]
- Dync1h1 acts causally upstream of or within cilium movement [curator inference: PMID 16496424]
Other statements:
- Dync1h1 (located in cytoplasm (part of neuroblast (sensu Vertebrata))) [direct assay: PMID 16496424]
- Dync1h1 (located in filopodium (part of neuroblast (sensu Vertebrata))) [direct assay: PMID 16496424]
- Dync1h1 (part of cytoplasmic dynein complex) [match to sequence model: PMID 9373155]